Organism: Pseudomonas fluorescens (strain ATCC BAA-477 / NRRL B-23932 / Pf-5)

Member: Bifunctional protein GlmU, gene glmU (PFL_6214), UniProt Q4K3B1, EC 2.7.7.23, 2.3.1.157
  alpha-D-glucosamine 1-phosphate + acetyl-CoA = N-acetyl-alpha-D-glucosamine 1-phosphate + CoA + H(+) [RHEA:13725]
  N-acetyl-alpha-D-glucosamine 1-phosphate + UTP + H(+) = UDP-N-acetyl-alpha-D-glucosamine + diphosphate [RHEA:13509]
  Cofactors: Mg(2+)
  Location: Cytoplasm
  Function: Catalyzes the last two sequential reactions in the de novo biosynthetic pathway for UDP-N-acetylglucosamine (UDP-GlcNAc). The C-terminal domain catalyzes the transfer of acetyl group from acetyl coenzyme A to glucosamine-1-phosphate (GlcN-1-P) to produce N-acetylglucosamine-1-phosphate (GlcNAc-1-P), which is converted into UDP-GlcNAc by the transfer of uridine 5-monophosphate (from uridine 5-triphosphate), a reaction catalyzed by the N-terminal domain.
  Evidence for the pathway: by sequence model
Member: Lipid-A-disaccharide synthase, gene lpxB (PFL_1189), UniProt Q4KHG3, EC 2.4.1.182
  a lipid X + a UDP-2-N,3-O-bis[(3R)-3-hydroxyacyl]-alpha-D-glucosamine = a lipid A disaccharide + UDP + H(+) [RHEA:67828]
  Evidence for the pathway: by sequence model
Member: UDP-3-O-acylglucosamine N-acyltransferase, gene lpxD (PFL_1186), UniProt Q4KHG6, EC 2.3.1.191
  a UDP-3-O-[(3R)-3-hydroxyacyl]-alpha-D-glucosamine + a (3R)-hydroxyacyl-[ACP] = a UDP-2-N,3-O-bis[(3R)-3-hydroxyacyl]-alpha-D-glucosamine + holo-[ACP] + H(+) [RHEA:53836]
  Evidence for the pathway: by sequence model

Pathway: LPS lipid A biosynthesis (bacterial outer membrane biogenesis) in Pseudomonas fluorescens (strain ATCC BAA-477 / NRRL B-23932 / Pf-5).
